Organism: Homo sapiens
Source: DisGeNet, disease

Members (28):
ADIPOR1, ADIPOR2, AR, BMAL1, CACNA2D2, CCN2, CEBPA, CEBPB, CYP17A1, CYP19A1, DHFR, ESR1, ESR2, FSHB, LEP, LEPR, LHB, LIF, MAPK1, MAPK3, MTHFR, NR1I2, NR2F2, NR5A2, PAPPA, PRL, SMO, TP53

Category: Subfertility, Female